Trafficking of AMPA receptors
Signed pathway graph from Reactome. Organism: Homo sapiens.
Genes (4): AKAP5, DLG1, EPB41L1, MYO6

ATP activates or gives rise to (+) UniProt:Q12959 DLG1 subunit 1 904 1-904; phosphate; UniProt:P24588 AKAP5; MYO6; EPB41L1; ADP; TARP-PSD95-Mdm2
EPB41L1 activates or gives rise to (+) UniProt:Q12959 DLG1 subunit 1 904 1-904; phosphate; UniProt:P24588 AKAP5; MYO6; EPB41L1; ADP; TARP-PSD95-Mdm2
MYO6 activates or gives rise to (+) UniProt:Q12959 DLG1 subunit 1 904 1-904; phosphate; UniProt:P24588 AKAP5; MYO6; EPB41L1; ADP; TARP-PSD95-Mdm2
TARP-PSD95-Mdm2 activates or gives rise to (+) UniProt:Q12959 DLG1 subunit 1 904 1-904; phosphate; UniProt:P24588 AKAP5; MYO6; EPB41L1; ADP; TARP-PSD95-Mdm2
UniProt:P24588 AKAP5 activates or gives rise to (+) UniProt:Q12959 DLG1 subunit 1 904 1-904; phosphate; UniProt:P24588 AKAP5; MYO6; EPB41L1; ADP; TARP-PSD95-Mdm2
UniProt:Q12959 DLG1 subunit 1 904 1-904 activates or gives rise to (+) UniProt:Q12959 DLG1 subunit 1 904 1-904; phosphate; UniProt:P24588 AKAP5; MYO6; EPB41L1; ADP; TARP-PSD95-Mdm2